Candidate Homo sapiens genes, from OCR of the figure and alias matching: EGF, EGFR, MTOR

Caption: Crucial role of EGF signalling augments healthy lifespan in worms. EGF signalling triggers the highly conserved RAF/MAPK pathway to regulate the expression of SKR-5 and Hsp16 through the EOR-1/2 transcription factors. SKR-5 promotes the ubiquitination of substrates through the Cullin1 ligase complex and targets them for degradation by 26S proteasomes. On the other hand, activation of PLC-γ leads to the release of intracellular calcium from the ER, which contributes to healthy lifespan. Binding of EGF to its receptor can be regulated by putative EGF-binding proteins HPA-1/2. Inactivation of mTOR and autophagy induction can also promote lifespan. Several components of EGFR and RAS pathways are avoided for simplicity.
Paper: Healthy ageing through regulated proteostasis. Krishnaraj Rajalingam, et al. EMBO J. 2011 Aug 3;30(15):2983-2985. PMC3160197, Figure 1
Pathway figure: Crucial role of EGF signalling augments healthy lifespan in worms
